Reaction: L-gamma-Glutamyl hydrazide + H2O = hydrazine + L-glutamate
Not balanced or not checked.
Compounds:
- L-gamma-Glutamyl hydrazide (MNXM164869; sabiorkM:20967)
- H2O (WATER; mnx:WATER), H2O, charge 0, SMILES [H]O[H]
- hydrazine (MNXM728383; chebi:15571), H4N2, charge 0, SMILES [H]N([H])N([H])[H]
- L-glutamate (MNXM741173; chebi:29985), C5H8NO4, charge -1, SMILES [NH3+][C@@H](CCC(=O)[O-])C(=O)[O-]

The same reaction in each source database:
- SABIO-RK: H2O + L-gamma-Glutamyl hydrazide = L-Glutamate + Hydrazine

Names: CTP synthase (glutamine hydrolyzing)
EC numbers: 6.3.4.2 (CTP synthase (glutamine hydrolyzing))
Source identifiers: SABIO-RK 6920
MetaNetX MNXR133055
